Pathway: FMN biosynthesis
Organism: Devosia riboflavina

Class: Cofactor biosynthesis

Sub-pathway: FMN from riboflavin (ATP route)
Step 1 of 1: Riboflavin kinase, gene JP75_10510, UniProt A0A087M355, EC 2.7.1.26
  riboflavin + ATP => FMN + ADP + H(+) [RHEA:14357] PMID:29610214
  Evidence for the pathway: curator inference (PMID:29610214)
